Organism: Neisseria gonorrhoeae (strain ATCC 700825 / FA 1090)

Sub-pathway: L-histidine from 5-phospho-alpha-D-ribose 1-diphosphate
Step 1 of 9: ATP phosphoribosyltransferase, gene hisG (NGO_1238), UniProt Q5F7E0, EC 2.4.2.17
  1-(5-phospho-beta-D-ribosyl)-ATP + diphosphate = 5-phospho-alpha-D-ribose 1-diphosphate + ATP [RHEA:18473]
  Location: Cytoplasm
  Evidence for the pathway: by sequence model
Step 1 of 9: ATP phosphoribosyltransferase regulatory subunit, gene hisZ (NGO_0397), UniProt Q5F9J6
  Location: Cytoplasm
  Function: Required for the first step of histidine biosynthesis. May allow the feedback regulation of ATP phosphoribosyltransferase activity by histidine.
  Evidence for the pathway: by sequence model
Step 2 of 9: Phosphoribosyl-ATP pyrophosphatase, gene hisE (NGO_0185), UniProt Q5FA47, EC 3.6.1.31
  1-(5-phospho-beta-D-ribosyl)-ATP + H2O = 1-(5-phospho-beta-D-ribosyl)-5'-AMP + diphosphate + H(+) [RHEA:22828]
  Location: Cytoplasm
  Evidence for the pathway: by sequence model
Step 3 of 9: Phosphoribosyl-AMP cyclohydrolase, gene hisI (NGO_0210), UniProt Q5FA24, EC 3.5.4.19
  1-(5-phospho-beta-D-ribosyl)-5'-AMP + H2O = 1-(5-phospho-beta-D-ribosyl)-5-[(5-phospho-beta-D-ribosylamino)methylideneamino]imidazole-4-carboxamide [RHEA:20049]
  Cofactors: Mg(2+), Zn(2+)
  Location: Cytoplasm
  Evidence for the pathway: by sequence model
Step 4 of 9: 1-(5-phosphoribosyl)-5-[(5-phosphoribosylamino)methylideneamino] imidazole-4-carboxamide isomerase, gene hisA (NGO_0212), UniProt Q5FA22, EC 5.3.1.16
  1-(5-phospho-beta-D-ribosyl)-5-[(5-phospho-beta-D-ribosylamino)methylideneamino]imidazole-4-carboxamide = 5-[(5-phospho-1-deoxy-D-ribulos-1-ylimino)methylamino]-1-(5-phospho-beta-D-ribosyl)imidazole-4-carboxamide [RHEA:15469]
  Location: Cytoplasm
  Evidence for the pathway: by sequence model
Step 5 of 9: Imidazole glycerol phosphate synthase subunit HisF, gene hisF (NGO_0211), UniProt Q5FA23, EC 4.3.2.10
  5-[(5-phospho-1-deoxy-D-ribulos-1-ylimino)methylamino]-1-(5-phospho-beta-D-ribosyl)imidazole-4-carboxamide + L-glutamine = D-erythro-1-(imidazol-4-yl)glycerol 3-phosphate + 5-amino-1-(5-phospho-beta-D-ribosyl)imidazole-4-carboxamide + L-glutamate + H(+) [RHEA:24793]
  Location: Cytoplasm
  Evidence for the pathway: by sequence model
Step 5 of 9: Imidazole glycerol phosphate synthase subunit HisH, gene hisH (NGO_0213), UniProt Q5FA21, EC 4.3.2.10, 3.5.1.2
  5-[(5-phospho-1-deoxy-D-ribulos-1-ylimino)methylamino]-1-(5-phospho-beta-D-ribosyl)imidazole-4-carboxamide + L-glutamine = D-erythro-1-(imidazol-4-yl)glycerol 3-phosphate + 5-amino-1-(5-phospho-beta-D-ribosyl)imidazole-4-carboxamide + L-glutamate + H(+) [RHEA:24793]
  L-glutamine + H2O = L-glutamate + NH4(+) [RHEA:15889]
  Location: Cytoplasm
  Function: IGPS catalyzes the conversion of PRFAR and glutamine to IGP, AICAR and glutamate. The HisH subunit catalyzes the hydrolysis of glutamine to glutamate and ammonia as part of the synthesis of IGP and AICAR. The resulting ammonia molecule is channeled to the active site of HisF.
  Evidence for the pathway: by sequence model
Step 6 of 9: Imidazoleglycerol-phosphate dehydratase, gene hisB (NGO_1242), UniProt Q5F7D6, EC 4.2.1.19
  D-erythro-1-(imidazol-4-yl)glycerol 3-phosphate = 3-(imidazol-4-yl)-2-oxopropyl phosphate + H2O [RHEA:11040]
  Location: Cytoplasm
  Evidence for the pathway: by sequence model
Step 7 of 9: Histidinol-phosphate aminotransferase, gene hisC (NGO_1241), UniProt Q5F7D7, EC 2.6.1.9
  L-histidinol phosphate + 2-oxoglutarate = 3-(imidazol-4-yl)-2-oxopropyl phosphate + L-glutamate [RHEA:23744]
  Cofactors: pyridoxal 5'-phosphate
  Evidence for the pathway: by sequence model
Step 9 of 9: Histidinol dehydrogenase, gene hisD (NGO_1240), UniProt Q5F7D8, EC 1.1.1.23
  L-histidinol + 2 NAD(+) + H2O = L-histidine + 2 NADH + 3 H(+) [RHEA:20641]
  Cofactors: Zn(2+)
  Function: Catalyzes the sequential NAD-dependent oxidations of L-histidinol to L-histidinaldehyde and then to L-histidine.
  Evidence for the pathway: by sequence model

Pathway: L-histidine biosynthesis (amino-acid biosynthesis) in Neisseria gonorrhoeae (strain ATCC 700825 / FA 1090).
